A-to-I editing of coding and non-coding RNAs by ADARs
A-to-I editing of coding and non-coding RNAs by ADARs. Kazuko Nishikura. Nat Rev Mol Cell Biol. ;17(2):83-96. PMC4824625, Figure 4

a | Primary miRNAs (pre-miRNAs) are processed by the Drosha–DGCR8 complex into precursor miRNAs (pri-miRNAs) in the nucleus, exported to the cytoplasm by exportin 5 (XPO5)–RAN·GTP and processed by the Dicer–TAR RNA-binding protein (TRBP) complex into mature miRNA duplexes. One strand of this duplex is then loaded onto the RNA-induced silencing complex (RISC), which results in the degradation or the inhibition of translation of target mRNAs. Editing can affect any of the miRNA biogenesis steps, including Drosha cleavage, Dicer cleavage and RISC loading, as well as miRNA target selection. Known examples of miRNA editing and their consequences are shown. b | Silencing of phosphoribosyl pyrophosphate synthetase 1 (PRPS1) by miR-376a-5p edited at the +4 site by ADAR2 (adenosine deaminases acting on RNA2) and the consequent suppression of uric acid synthesis. A single A-to-I nucleotide change in the seed sequence of miR-376a-5p results in redirection of target gene selection. One of those genes, specifically targeted by the edited miR-376a-5p, is PRPS1, which encodes an essential enzyme involved in purine metabolism and the uric acid synthesis pathway. Repression of PRPS1 by the edited miR-376a-5p results in reduced expression of uric acid in certain tissues, such as brain, in which uric acid levels need to be tightly regulated. The 3′ untranslated region (UTR) of PRPS1 mRNA has two target sites for the edited miR-376a-5p (inset). AGO2, Argonaute 2; EBV, Epstein–Barr virus; KSHV, Kaposi sarcoma-associated herpes virus.

Text mining of the figure suggests these Homo sapiens genes: ADAR, DROSHA, PRPS1
